Pathway: peptidoglycan recycling
Organism: Caulobacter vibrioides (strain ATCC 19089 / CIP 103742 / CB 15) (Caulobacter crescentus)

Class: Cell wall biogenesis

Member: N-acetylmuramate/N-acetylglucosamine kinase, gene amgK (CC_3535), UniProt Q9A2M2, EC 2.7.1.221
  N-acetyl-D-muramate + ATP = N-acetyl-alpha-D-muramate 1-phosphate + ADP + H(+) [RHEA:53720]
  N-acetyl-D-glucosamine + ATP = N-acetyl-alpha-D-glucosamine 1-phosphate + ADP + H(+) [RHEA:53724]
  Evidence for the pathway: curator inference (PMID:23831760)
Member: Anhydro-N-acetylmuramic acid kinase, gene anmK (CC_1869), UniProt Q9A757, EC 2.7.1.170
  1,6-anhydro-N-acetyl-beta-muramate + ATP + H2O = N-acetyl-D-muramate 6-phosphate + ADP + H(+) [RHEA:24952]
  Function: Catalyzes the specific phosphorylation of 1,6-anhydro-N-acetylmuramic acid (anhMurNAc) with the simultaneous cleavage of the 1,6-anhydro ring, generating MurNAc-6-P. Is required for the utilization of anhMurNAc either imported from the medium or derived from its own cell wall murein, and thus plays a role in cell wall recycling.
  Evidence for the pathway: by sequence model
Member: N-acetylmuramate alpha-1-phosphate uridylyltransferase, gene murU (CC_3536), UniProt Q9A2M1, EC 2.7.7.99
  N-acetyl-alpha-D-muramate 1-phosphate + UDP + H(+) = UDP-N-acetyl-alpha-D-muramate + phosphate [RHEA:53716]
  Cofactors: Mg(2+)
  Function: Catalyzes the formation of UDP-N-acetylmuramate (UDP-MurNAc), a crucial precursor of the bacterial peptidoglycan cell wall, from UTP and MurNAc-alpha-1P. Is likely involved in peptidoglycan recycling as part of a cell wall recycling pathway that bypasses de novo biosynthesis of the peptidoglycan precursor UDP-MurNAc (PubMed:23831760). Is able to complement the fosfomycin sensitivity phenotype of a P.putida mutant lacking murU (PubMed:23831760).
  Evidence for the pathway: curator inference (PMID:23831760)
